# sphingomyelin deacylase
EC 3.5.1.109
Class: Hydrolases > Acting on carbon-nitrogen bonds, other than peptide bonds > In linear amides
Systematic name: N-acyl-sphingosylphosphorylcholine amidohydrolase
Also called: SM deacylase; GcSM deacylase; glucosylceramide sphingomyelin deacylase; sphingomyelin glucosylceramide deacylase; SM glucosylceramide GCer deacylase; SM-GCer deacylase; SMGCer deacylase

[Reaction]
- (1) an N-acyl-sphingosylphosphorylcholine + H2O = a fatty acid + sphingosylphosphorylcholine
- (2) a D-glucosyl-N-acylsphingosine + H2O = a fatty acid + D-glucosyl-sphingosine

[Substrates]
- N-acyl-sphingosylphosphorylcholine; H2O; D-glucosyl-N-acylsphingosine

[Products]
- fatty acid; sphingosylphosphorylcholine; D-glucosyl-sphingosine

[Comment]
- The enzyme is involved in the sphingolipid metabolism in the epidermis.

[History]
- EC 3.5.1.109 created 2011

[References]
- Hara J et al. High-expression of sphingomyelin deacylase is an important determinant of ceramide deficiency leading to barrier disruption in atopic dermatitis. J Invest Dermatol 115:406-13 (2000) PMID:10951276
- Higuchi K et al. The skin of atopic dermatitis patients contains a novel enzyme, glucosylceramide  sphingomyelin deacylase, which cleaves the N-acyl linkage of sphingomyelin and glucosylceramide. Biochem J 350 Pt 3:747-56 (2000) PMID:10970788
- Ishibashi M et al. Abnormal expression of the novel epidermal enzyme, glucosylceramide deacylase, and the accumulation of its enzymatic reaction product, glucosylsphingosine, in the skin of patients with atopic dermatitis. Lab Invest 83:397-408 (2003) PMID:12649340
